BIRC2 (Homo sapiens): relations recorded in Comparative Toxicogenomics Database
Pathway Commons computed the links between genes from records about chemicals. Many just mean that two genes share a chemical or a treatment in the cited papers.

BIRC2 changes the state of SOD1.
BIRC2 has its expression controlled by BCL2 [PMID 11577002]; CCKBR [PMID 17704804]; FOXO3; IL1A; INS [PMID 28628672]; MET [PMID 22729845]; TNF [PMID 30096344, 32035082]; TNFSF10 [PMID 19643600, 20804743, 29247770]; XPA [PMID 18585952].
BIRC2 is affected by (aminomethyl)phosphonic acid [PMID 26006246]; 1'-acetoxychavicol acetate [PMID 15905586]; 15-deoxy-delta(12,14)-prostaglandin J2 [PMID 15498850]; 17beta-estradiol [PMID 15598610, 21826169, 36460128]; 2,2',4,4'-Tetrabromodiphenyl ether [PMID 27589474]; 2-methylcholine [PMID 21179406]; 3-isobutyl-1-methyl-7H-xanthine [PMID 28628672]; 4-hydroxyphenyl retinamide [PMID 16230421]; 5-aza-2'-deoxycytidine [PMID 18636160]; 5-fluorouracil [PMID 17039268]; Arsenic Trioxide [PMID 30145367, 30316766, 31539632]; BKM120 [PMID 30316766, 31539632]; CGP 52608 [PMID 28238834]; Cinobufagin [PMID 23164673]; Copper [PMID 30911355]; Evodiamine [PMID 15710601]; Glyphosate [PMID 31295307, 31874349, 32800223]; Gold [PMID 25523186]; LCL161 [PMID 32497533]; LY294002 [PMID 12970779, 14762343, 15065019, 19596284]; N(alpha)-methyl-L-tryptophan [PMID 31054353]; N-(2-aminoethyl)-5-chloroisoquinoline-8-sulfonamide [PMID 15520213]; N-acetyl-L-cysteine [PMID 19679660]; N-benzyloxycarbonyl-L-leucyl-L-leucyl-L-leucinal [PMID 27773815]; N-methyl-N'-nitro-N-nitrosoguanidine [PMID 12634122].
BIRC2 is affected by N-tosyl-L-phenylalanyl chloromethyl ketone [PMID 19679660]; Nicotine [PMID 20727180]; Pentoxifylline [PMID 20804743]; Resveratrol [PMID 11577002, 12569576, 23452621, 23557933, 25550561, 26911335]; SM-164 [PMID 22241084]; U0126 [PMID 29962003]; Vincristine [PMID 23649840]; Vitamin E [PMID 15566391]; acrolein [PMID 19596284]; adenosine [PMID 20063052]; aflatoxin B1 [PMID 27153756, 34089297]; all-trans-retinoic acid [PMID 16140955, 17701358, 18098270, 20349282, 33167477]; anthra[1,9-cd]pyrazol-6(2H)-one [PMID 12832416]; aprepitant [PMID 30145367]; aristolochic acid A [PMID 33212167]; arsenite(3-) [PMID 18585952]; beauvericin [PMID 29203277]; bendamustine [PMID 15359644]; benzo[a]pyrene diol epoxide I [PMID 19150397]; bisphenol A [PMID 21786754, 21826169, 29275510, 32145629]; bisphenol F [PMID 28628672]; bortezomib [PMID 15543232, 15781649, 17626072, 18223231]; cadmium atom [PMID 14647439]; caffeine [PMID 35688186]; calcitriol [PMID 12479363].
BIRC2 is affected by cannabidiol [PMID 30096889]; capsaicin [PMID 19502594]; chalcones; chelator [PMID 30911355]; chlorpromazine [PMID 30703373]; chlorpyrifos [PMID 32800223]; chrysazin [PMID 21126053]; cinnamaldehyde [PMID 15566391]; clionasterol [PMID 14612938]; crizotinib [PMID 22729845]; curcumin [PMID 16023083, 16219905, 16243823, 17596214, 17640567, 17671737 and 2 more]; cyclosporin A [PMID 20106945]; cypermethrin [PMID 27704156]; deltamethrin [PMID 32800223]; dexamethasone [PMID 11399663, 28628672]; diallyl trisulfide [PMID 21411500, 22578287]; dicrotophos [PMID 28302478]; diosgenin [PMID 16331273]; dioxygen [PMID 23452621]; disodium selenite [PMID 16705456]; doxorubicin [PMID 14666661, 15359644, 15571967, 17521628, 19746155]; ethanol [PMID 26470730]; etodolac [PMID 16046235, 16104877]; etoposide [PMID 14970392]; folic acid [PMID 15211800].
BIRC2 is affected by formaldehyde [PMID 23649840]; fucoidan [PMID 16201850]; gallic acid [PMID 34408198]; gastrin-17 [PMID 17704804]; geldanamycin [PMID 15781649]; gemcitabine [PMID 17039268]; genistein [PMID 23452621]; glutathione [PMID 17640567]; gold molecular entity [PMID 30096344]; guggulsterone [PMID 15322087]; hemin [PMID 14647439]; homocysteine [PMID 19343037]; imatinib methanesulfonate [PMID 19208803]; indole-3-methanol [PMID 15811958]; indometacin [PMID 28628672]; isoliquiritigenin [PMID 15729620]; kojic acid [PMID 16595896]; lead(0) [PMID 31636367]; leptomycin B [PMID 15265700]; linalool [PMID 19922762]; lonafarnib [PMID 15090542]; luteolin [PMID 15334063]; methoxyacetic acid [PMID 26006246]; methylarsonous acid [PMID 20886546]; metiram [PMID 32800223].
BIRC2 is affected by mitoxantrone [PMID 15359644]; morin [PMID 28689916]; nickel sulfate [PMID 16780908]; paclitaxel [PMID 14749477, 17701358, 18098270]; palmitoyl glycerol [PMID 37466199]; paraquat [PMID 18836921]; perfluorooctane-1-sulfonic acid [PMID 27153767]; phenethyl caffeate [PMID 15291876]; phorbol 13-acetate 12-myristate [PMID 15187025]; polyphenol [PMID 24021570]; reactive oxygen species [PMID 17136320, 23660334]; romidepsin [PMID 18223231]; silver molecular entity [PMID 30096344]; simvastatin [PMID 17277159, 18521906, 19343037]; sirolimus [PMID 15571967]; sodium arsenite [PMID 14970392]; sodium fluoride [PMID 28962382]; sunitinib [PMID 31533062]; tephrosin [PMID 18841906]; thapsigargin [PMID 16382148]; thifluzamide [PMID 33512557]; thiophenes [PMID 16140955]; tributylstannane [PMID 27678064]; trovafloxacin [PMID 32035082]; vorinostat [PMID 16377638, 19643600].
BIRC2 is affected by wortmannin [PMID 15065019, 19596284]; zerumbone [PMID 16007145]; zoledronic acid [PMID 19036117, 20349282].
BIRC2 is in a complex with RORA.